light-harvesting complex II chlorophyll a/b binding protein 6
KEGG ortholog K08917
Symbol: LHCB6

[Pathways]
  Photosynthesis - antenna proteins (map00196)
  Metabolic pathways (map01100)

[Functional classification]
  KEGG Orthology (KO) > Brite Hierarchies > Protein families: metabolism > Photosynthesis proteins
  Photosynthesis proteins > Antenna proteins > Light-harvesting chlorophyll-protein complex (LHC) - Plant, Green alga [OT] > LHCII

[Genes in model organisms]
  Arabidopsis thaliana (thale cress): LHCB6
  Oryza sativa japonica (Japanese rice): 4336028

[References]
  Jansson S. A guide to the Lhc genes and their relatives in Arabidopsis Trends Plant Sci 4:236-240 (1999) PMID:10366881
